Ligand: PF-03715455
Type: synthetic organic

Targets:
misshapen like kinase 1 [MINK1] (inhibitor, inhibition; pIC50 8.2; human; PMID 21888439)
mitogen-activated protein kinase 13 [MAPK13] (inhibitor, inhibition; pIC50 7.6; human; PMID 21888439)
mitogen-activated protein kinase 14 [MAPK14] (inhibitor, binding; pKd 12.0; human; PMID 21888439)
mitogen-activated protein kinase 14 [MAPK14] (inhibitor, inhibition; pIC50 9.1; human; PMID 21888439)